6-Ketoprostaglandin F1 alpha
Mus musculus, Comparative Toxicogenomics Database, MeSH D015121

Interactions in context:
- [ALOX15 protein affects the metabolism of Arachidonic Acid] which results in increased abundance of 6-Ketoprostaglandin F1 alpha (PMID 21193584)
- APOE results in increased abundance of 6-Ketoprostaglandin F1 alpha (PMID 14966570)
- nimesulide inhibits the reaction [APOE results in increased abundance of 6-Ketoprostaglandin F1 alpha] (PMID 14966570)
- BDKRB2 affects the abundance of 6-Ketoprostaglandin F1 alpha (PMID 16514058)
- PD 123319 affects the reaction [BDKRB2 affects the abundance of 6-Ketoprostaglandin F1 alpha] (PMID 16514058)
- 7-Ala-angiotensin (1-7) inhibits the reaction [KLKB1 gene mutant form results in increased abundance of 6-Ketoprostaglandin F1 alpha] (PMID 25339356)
- KLKB1 gene mutant form results in increased abundance of 6-Ketoprostaglandin F1 alpha (PMID 25339356)
- nimesulide inhibits the reaction [KLKB1 gene mutant form results in increased abundance of 6-Ketoprostaglandin F1 alpha] (PMID 25339356)
- NOS2 protein promotes the reaction [[Morphine results in increased expression of PTGS2 protein] which results in increased abundance of 6-Ketoprostaglandin F1 alpha] (PMID 16325209)
- [Morphine results in increased expression of PTGS2 protein] which results in increased abundance of 6-Ketoprostaglandin F1 alpha (PMID 16325209)
- S-methylisothiopseudouronium inhibits the reaction [[Morphine results in increased expression of PTGS2 protein] which results in increased abundance of 6-Ketoprostaglandin F1 alpha] (PMID 16325209)

Effects on cell and tissue processes:
- [Dronabinol affects lipid metabolic process] which affects the abundance of 6-Ketoprostaglandin F1 alpha, in Hippocampus (PMID 29408467)
- [Dronabinol affects lipid metabolic process] which results in decreased abundance of 6-Ketoprostaglandin F1 alpha, in Cerebral Cortex (PMID 29408467)
- [Dronabinol affects lipid metabolic process] which results in increased abundance of 6-Ketoprostaglandin F1 alpha, in Corpus Striatum (PMID 29408467)
- [Dronabinol affects lipid metabolic process] which results in increased abundance of 6-Ketoprostaglandin F1 alpha, in Cerebellum (PMID 29408467)
- [3-(2-hydroxy-4-(1,1-dimethylheptyl)phenyl)-4-(3-hydroxypropyl)cyclohexanol affects prostaglandin metabolic process] which affects the abundance of 6-Ketoprostaglandin F1 alpha, in Cerebellum (PMID 30542263)
- [3-(2-hydroxy-4-(1,1-dimethylheptyl)phenyl)-4-(3-hydroxypropyl)cyclohexanol affects prostaglandin metabolic process] which results in decreased abundance of 6-Ketoprostaglandin F1 alpha, in Cerebral Cortex (PMID 30542263)
- [3-(2-hydroxy-4-(1,1-dimethylheptyl)phenyl)-4-(3-hydroxypropyl)cyclohexanol affects prostaglandin metabolic process] which results in decreased abundance of 6-Ketoprostaglandin F1 alpha, in Hypothalamus (PMID 30542263)
- [3-(2-hydroxy-4-(1,1-dimethylheptyl)phenyl)-4-(3-hydroxypropyl)cyclohexanol affects prostaglandin metabolic process] which results in decreased abundance of 6-Ketoprostaglandin F1 alpha, in Mesencephalon (PMID 30542263)
- [3-(2-hydroxy-4-(1,1-dimethylheptyl)phenyl)-4-(3-hydroxypropyl)cyclohexanol affects prostaglandin metabolic process] which results in decreased abundance of 6-Ketoprostaglandin F1 alpha, in Brain Stem (PMID 30542263)
- [3-(2-hydroxy-4-(1,1-dimethylheptyl)phenyl)-4-(3-hydroxypropyl)cyclohexanol affects prostaglandin metabolic process] which results in increased abundance of 6-Ketoprostaglandin F1 alpha, in Hippocampus (PMID 30542263)
- [3-(2-hydroxy-4-(1,1-dimethylheptyl)phenyl)-4-(3-hydroxypropyl)cyclohexanol affects prostaglandin metabolic process] which results in increased abundance of 6-Ketoprostaglandin F1 alpha, in Thalamus (PMID 30542263)
- [Dietary Fats results in increased prostaglandin production involved in inflammatory response] which results in increased abundance of 6-Ketoprostaglandin F1 alpha, in Liver, Capillaries, Endothelial Cells, Cells, Cultured (PMID 30809151)
